Ligand: sonelokimab
Type: antibody

Targets:
1. IL-17A (antibody, binding, selective; pKd 12.4; human)
2. IL-17F (antibody, binding, selective; pKd 11.9; human)